MNXR197283: ceramidase

Reaction: N-(acetyl)-sphing-4-enine (MNXM1107513) + H2O (WATER) = sphing-4-enine (MNXM1364420) + H(+) (MNXM1) + acetate (MNXM26)
Mass and charge balanced.
Compounds:
- N-(acetyl)-sphing-4-enine (MNXM1107513; chebi:46979), C20H39NO3, charge 0, SMILES CCCCCCCCCCCCC/C=C/[C@@H](O)[C@H](CO)NC(C)=O
- H2O (WATER; mnx:WATER), H2O, charge 0, SMILES [H]O[H]
- sphing-4-enine (MNXM1364420; chebi:26743), C18H37NO2, charge 0, SMILES CCCCCCCCCCCCCC=C[C@@H](O)[C@@H](N)CO
- H(+) (MNXM1; mnx:PROTON), H, charge 1, SMILES [H+]
- acetate (MNXM26; chebi:30089), C2H3O2, charge -1, SMILES CC(=O)[O-]
EC numbers: 3.5.1.23 (ceramidase)

The same reaction in each source database:
- SABIO-RK 10306: H2O + N-Acetyl-D-sphingosine = Acetate + Sphingosine
